Reaction: 1,2-Diacyl-sn-glycerol(16:1(9Z)/14:0) (MNXM1091519) + Phosphatidylethanolamine(18:2(9Z,12Z)/18:2(9Z,12Z)) (MNXM1093887) = 1-18:2(9Z,12Z)-2-lysophosphatidylethanolamine (MNXM1091656) + Triacylglycerol (16:1(9Z)/14:0/18:2(9Z,12Z)) (MNXM1094188)
Not balanced or not checked.
Compounds:
- 1,2-Diacyl-sn-glycerol(16:1(9Z)/14:0) (MNXM1091519; biggM:12dgr1619Z140)
- Phosphatidylethanolamine(18:2(9Z,12Z)/18:2(9Z,12Z)) (MNXM1093887; biggM:pe182_9_12)
- 1-18:2(9Z,12Z)-2-lysophosphatidylethanolamine (MNXM1091656; biggM:1agpe182)
- Triacylglycerol (16:1(9Z)/14:0/18:2(9Z,12Z)) (MNXM1094188; biggM:tag1619Z140182n6)

The same reaction in each source database:
- BiGG: 1-18:2(9Z,12Z)-2-lysophosphatidylethanolamine + Triacylglycerol (16:1(9Z)/14:0/18:2(9Z,12Z)) = 1,2-Diacyl-sn-glycerol(16:1(9Z)/14:0) + Phosphatidylethanolamine(18:2(9Z,12Z)/18:2(9Z,12Z))

Names: Phospholipid: diacylglycerol acyltransferase (16:1(9Z)/14:0/18:2(9Z,12Z))

Source identifiers: BiGG PLDAGAT_HDE_MYRS_LNA_PE_13_c
MetaNetX MNXR161447
